MNXR122562: RXN-8945.c

Reaction: L-alanine + NAD(P)H = (S)-2-aminopropanal + NAD(P) + H2O
Not balanced or not checked.
Compounds:
- L-alanine (MNXM1105732; chebi:57972), C3H7NO2, charge 0, SMILES C[C@H]([NH3+])C(=O)[O-]
- NAD(P)H (MNXM162231; metacycM:NADH-P-OR-NOP), C21H26N7O14P2*, charge -2, SMILES [*]O[C@@H]1[C@H](O)[C@@H](COP(=O)([O-])OP(=O)([O-])OC[C@H]2O[C@@H](N3C=CCC(C(N)=O)=C3)[C@H](O)[C@@H]2O)O[C@H]1N1C=NC2=C1N=CN=C2N
- (S)-2-aminopropanal (MNXM12043; metacycM:CPD-9375), C3H8NO, charge 1, SMILES C[C@H]([NH3+])C=O
- NAD(P) (MNXM137; metacycM:NAD-P-OR-NOP), C21H25N7O14P2*, charge -1, SMILES [*]O[C@@H]1[C@H](O)[C@@H](COP(=O)([O-])OP(=O)([O-])OC[C@H]2O[C@@H]([N+]3=CC=CC(C(N)=O)=C3)[C@H](O)[C@@H]2O)O[C@H]1N1C=NC2=C(N)N=CN=C21
- H2O (WATER; mnx:WATER), H2O, charge 0, SMILES [H]O[H]

The same reaction in each source database:
- MetaCyc RXN-8945: (S)-2-aminopropanal + H2O + NAD(P)+ => L-alanine + NAD(P)H + 2 H+
- ModelSEED rxn25254 (RXN-8945.c): H2O + L-2-aminopropionaldehyde + NAD-P-OR-NOP = L-Alanine + 2 H+ + NADH-P-OR-NOP
